NOP10 (Homo sapiens): relations recorded in Comparative Toxicogenomics Database
This database curates links between chemicals and genes. Its gene-to-gene pairs are inferred by rule, often only because both genes are linked to the same chemical, so the cited papers may not show a direct effect.

NOP10 has its state changed by AQP7 [PMID 11972053, 32406909]; AQP9 [PMID 11972053, 19341753, 32406909]; AS3MT [PMID 28537708, 32406909]; CTSL [PMID 23968587, 32406909]; GSTO1 [PMID 16930657, 32406909]; OGA; PNP [PMID 12928150, 19248796, 32406909]; SLCO1B1 [PMID 16479312, 32406909].
NOP10 is affected by CD437 [PMID 12958071]; Selenium [PMID 19244175]; aflatoxin B1 [PMID 27153756]; all-trans-retinoic acid [PMID 33167477]; aristolochic acid A [PMID 33212167]; arsenite(3-) [PMID 32406909]; bisphenol A [PMID 30903817]; bleomycin A5 [PMID 21040473]; chloropicrin [PMID 26352163]; cisplatin [PMID 27392435]; enzyme inhibitor [PMID 23301498]; hydrogen peroxide [PMID 18951874]; ivermectin [PMID 32959892]; ozone [PMID 35430440]; ribonucleotide; sodium arsenite [PMID 34032870]; theophylline [PMID 18951874]; valproic acid [PMID 23179753, 25979313].
NOP10 is in a complex with G3BP1.